Reaction catalysed:
- a 1,2-diacyl-3-O-(beta-D-galactosyl)-sn-glycerol + CMP-N-acetyl-beta-neuraminate = a 1,2-diacyl-3-[3-(N-acetyl-alpha-D-neuraminyl)-beta-D-galactosyl]-sn-glycerol + CMP + H(+)
Rhea reactions: a 1,2-diacyl-3-O-(beta-D-galactosyl)-sn-glycerol + CMP-N-acetyl-beta-neuraminate = a 1,2-diacyl-3-[3-(N-acetyl-alpha-D-neuraminyl)-beta-D-galactosyl]-sn-glycerol + CMP + H(+) (RHEA:11664)

This is EC 2.4.3.5, galactosyldiacylglycerol alpha-2,3-sialyltransferase.
Class: Transferases (EC 2.-.-.-) > Glycosyltransferases (EC 2.4.-.-) > Sialyltransferases (EC 2.4.3.-)
Comments:
- The beta-D-galactosyl residue of the oligosaccharide of glycoproteins may also act as acceptor.
- Formerly EC 2.4.99.5.
